Reaction: O6 antigen undecaprenyl diphosphate (MNXM1093455) [side 1] = O6 antigen undecaprenyl diphosphate (MNXM1093455) [side 2]
Mass and charge balanced. Transport between compartments.
Compounds:
- O6 antigen undecaprenyl diphosphate (MNXM1093455; biggM:o6aund)

The same reaction in each source database:
- BiGG: O6 antigen undecaprenyl diphosphate C89H150N2O32P2 [periplasm] = O6 antigen undecaprenyl diphosphate C89H150N2O32P2 [cytosol]

Names: O6 antigen flippase cytoplasm to periplasm

Source identifiers: BiGG O6AUNDtpp
MetaNetX MNXR159823
